Organism: Dictyoglomus thermophilum (strain ATCC 35947 / DSM 3960 / H-6-12)

Sub-pathway: protein N(6)-(lipoyl)lysine from octanoyl-[acyl-carrier-protein]
Step 1 of 2: Octanoyltransferase, gene lipB (DICTH_0601), UniProt B5YD73, EC 2.3.1.181
  octanoyl-[ACP] + L-lysyl-[protein] = N(6)-octanoyl-L-lysyl-[protein] + holo-[ACP] + H(+) [RHEA:17665]
  Location: Cytoplasm
  Evidence for the pathway: by sequence model

Pathway: protein lipoylation via endogenous pathway (protein modification) in Dictyoglomus thermophilum (strain ATCC 35947 / DSM 3960 / H-6-12).
